Inhibition of Funny current (If) leads to Slowed Heart Rate
Key event relationship 3433, AOP-Wiki
Upstream event: Inhibition of Funny current (If)
Downstream event: Slowed Heart Rate

Part of:
- Inhibition of Funny current (If) leading to Arrhythmias (AOP 560)